2-trans,4-trans-xanthoxin (cpd24334) in ModelSEED biochemistry

formula C15H22O3, charge 0, mass 250.0; SMILES CC(/C=C/[C@@]12O[C@]1(C)C[C@@H](O)CC2(C)C)=C\C=O; InChIKey ZTALKMXOHWQNIA-LVMPZUNDSA-N

Synonyms: (2E,4E)-5-[(1S,4S,6R)-4-hydroxy-2,2,6-trimethyl-7-oxabicyclo[4.1.0]hept-1-yl]-3-methylpenta-2,4-dienal; (E,E)-xanthoxin; 2E,4E-xanthoxin; trans,trans-Xanthoxin

MetaCyc CPD-14384; ChEBI 91126

Formed in:
- O2 + trans-neoxanthin => C25-Allenic-apo-aldehyde + 2-trans,4-trans-xanthoxin (rxn23660, EC 1.13.11.-)
Consumed in:
- NAD + 2-trans,4-trans-xanthoxin <=> NADH + H+ + (+)-trans-ABA aldehyde (rxn52788)